Ndnf (MGI:MGI:1915419)
Organism: Mus musculus
Type: Gene Ontology causal activity model

Annotated activities:
- Ndnf has glycosaminoglycan binding [PMID 18757743]
- Ndnf has heparin binding [PMID 18757743]
- Ndnf acts causally upstream of or within extracellular matrix organization [PMID 18757743]
- Ndnf acts causally upstream of or within positive regulation of cell-substrate adhesion [PMID 18757743]
Other statements:
- Ndnf (located in extracellular matrix) [PMID 18757743]